Organism: Homo sapiens
Source: CORUM
Cell line: human tissue, HEK293T cells, HeLa cells
Purification: western blot; fluorescence microscopy; flag tag
Reference: PMID 11861901

Subunits (2):
- HDAC10 (histone deacetylase 10): Polyamine deacetylase HDAC10
- HDAC3 (histone deacetylase 3): Histone deacetylase 3

Complex: HDAC3-HDAC10 complex
Histone acetylation is important for regulating chromatin structure and gene expression. HDAC10, a class II member of the histone deacetylases, is widely expressed in adult human tissues and cultured mammalian cells. It is enriched in the cytoplasm and this enrichment is not sensitive to leptomycin B, a specific inhibitor known to block the nuclear export of other class II members. The leucine-rich domain of HDAC10 is responsible for its cytoplasmic enrichment. When tethered to a promoter, HDAC10 is able to repress transcription. It interacts with HDAC3 but not with HDAC4 or HDAC6 (PMID: 11861901).
Functions: histone deacetylase complex; histone deacetylase activity; histone deacetylase binding
Drugs: The enzymatic activity of HDAC10 is sensitive to trichostatin A (TSA), a specific deacetylase inhibitor with known antitumor activity (PMID: 11861901).
